Thioredoxin disulfide
KEGG compound C00343
Also called: Oxidized thioredoxin; Thioredoxin sulfide

[Properties]
Formula: C10H12N4O4S2R4

[Reactions]
dATP + Thioredoxin disulfide + H2O <=> ATP + Thioredoxin (R02014, EC 1.17.4.2)
Thioredoxin + NADP+ <=> Thioredoxin disulfide + NADPH + H+ (R02016, EC 1.8.1.9)
dADP + Thioredoxin disulfide + H2O <=> Thioredoxin + ADP (R02017, EC 1.17.4.1)
dUDP + Thioredoxin disulfide + H2O <=> Thioredoxin + UDP (R02018, EC 1.17.4.1)
dGDP + Thioredoxin disulfide + H2O <=> GDP + Thioredoxin (R02019, EC 1.17.4.1)
dGTP + Thioredoxin disulfide + H2O <=> GTP + Thioredoxin (R02020, EC 1.17.4.2)
Thioredoxin + 3'-Phosphoadenylyl sulfate <=> Thioredoxin disulfide + Sulfite + Adenosine 3',5'-bisphosphate (R02021, EC 1.8.4.8)
dCTP + Thioredoxin disulfide + H2O <=> CTP + Thioredoxin (R02022, EC 1.17.4.2)
dUTP + Thioredoxin disulfide + H2O <=> UTP + Thioredoxin (R02023, EC 1.17.4.2)
dCDP + Thioredoxin disulfide + H2O <=> Thioredoxin + CDP (R02024, EC 1.17.4.1)
L-Methionine + Thioredoxin disulfide + H2O <=> L-Methionine S-oxide + Thioredoxin (R02025, EC 1.8.4.13, 1.8.4.14)
O-Acetyl-L-homoserine + Thiosulfate + Thioredoxin + H+ <=> L-Homocysteine + Sulfite + Thioredoxin disulfide + Acetate (R02026)
Mercaptopyruvate + Thioredoxin <=> Hydrogen sulfide + Pyruvate + Thioredoxin disulfide (R03105, EC 2.8.1.2)
Peptide-L-methionine + Thioredoxin disulfide + H2O <=> Peptide-L-methionine (S)-S-oxide + Thioredoxin (R04120, EC 1.8.4.11)
2'-Deoxyribonucleoside diphosphate + Thioredoxin disulfide + H2O <=> Ribonucleoside diphosphate + Thioredoxin (R04294, EC 1.17.4.1)
Deoxynucleoside triphosphate + Thioredoxin disulfide + H2O <=> Ribonucleoside triphosphate + Thioredoxin (R04315, EC 1.17.4.2)
O-Acetyl-L-serine + Thiosulfate + Thioredoxin + H+ <=> L-Cysteine + Sulfite + Thioredoxin disulfide + Acetate (R04859, EC 2.5.1.47, 2.5.1.49)
AMP + Sulfite + Thioredoxin disulfide <=> Adenylyl sulfate + Thioredoxin (R07176, EC 1.8.4.10)
Acetyl phosphate + Ammonia + Thioredoxin disulfide + H2O <=> Glycine + Orthophosphate + Thioredoxin (R07226, EC 1.21.4.2)
Acetyl phosphate + Methylamine + Thioredoxin disulfide + H2O <=> Sarcosine + Orthophosphate + Thioredoxin (R07227, EC 1.21.4.3)
Acetyl phosphate + Trimethylamine + Thioredoxin disulfide + H2O <=> Betaine + Orthophosphate + Thioredoxin (R07228, EC 1.21.4.4)
L-Methionine + Thioredoxin disulfide + H2O <=> L-Methionine (S)-S-oxide + Thioredoxin (R07606, EC 1.8.4.11, 1.8.4.13)
Peptide-L-methionine + Thioredoxin disulfide + H2O <=> Peptide-L-methionine (R)-S-oxide + Thioredoxin (R07607, EC 1.8.4.12)
L-Methionine + Thioredoxin disulfide + H2O <=> L-Methionine (R)-S-oxide + Thioredoxin (R07608, EC 1.8.4.14)
2 Reduced ferredoxin + Thioredoxin disulfide + 2 H+ <=> 2 Oxidized ferredoxin + Thioredoxin (R09502, EC 1.8.7.2)
Thioredoxin + Prostaglandin H2 <=> Thioredoxin disulfide + Prostaglandin F2alpha (R09506, EC 1.11.1.20)
Arsenate ion + Thioredoxin <=> Arsenite + Thioredoxin disulfide + H2O (R10927, EC 1.20.4.4)
5-Fluorodeoxyuridine diphosphate + Thioredoxin disulfide + H2O <=> 5-Fluorouridine diphosphate + Thioredoxin (R11893, EC 1.17.4.1)
Thioredoxin + ROOH <=> Thioredoxin disulfide + H2O + ROH (R12570, EC 1.11.1.24)
[Protein]-S-sulfanyl-L-cysteine + Thioredoxin <=> Hydrogen sulfide + [Protein]-L-cysteine + Thioredoxin disulfide (R12690, EC 2.8.1.2)
S-Adenosyl-L-methionine + Arsenic triglutathione + Thioredoxin + 2 H2O <=> S-Adenosyl-L-homocysteine + Methanearsonous acid + 3 Glutathione + Thioredoxin disulfide (R12917, EC 2.1.1.137)
2 S-Adenosyl-L-methionine + Arsenic triglutathione + 2 Thioredoxin + H2O <=> 2 S-Adenosyl-L-homocysteine + Dimethylarsinous acid + 3 Glutathione + 2 Thioredoxin disulfide (R12918, EC 2.1.1.137)
3 S-Adenosyl-L-methionine + Arsenic triglutathione + 3 Thioredoxin <=> 3 S-Adenosyl-L-homocysteine + Trimethylarsane + 3 Glutathione + 3 Thioredoxin disulfide (R12919, EC 2.1.1.137)
Thioredoxin + Coenzyme F420 <=> Thioredoxin disulfide + Reduced coenzyme F420 (R13529, EC 1.8.98.8)

[Comment]
Generic compound in reaction hierarchy

[Cross-references]
PubChem: 3636
